PROK-PRKR-Gi-ERK signaling pathway
KEGG network element N00879, Homo sapiens
Type: Reference

Definition
PROK1/2 -> PROKR1/2 -> GNAI -> ERK

Steps
1) PROK1/2 (PROK1, PROK2) activates PROKR1/2 (PROKR1, PROKR2).
2) PROKR1/2 activates GNAI (GNAI1, GNAI2, GNAI3).
3) GNAI activates ERK (MAPK1, MAPK3).

Genes
  PROK1; prokineticin 1 (GeneID 84432)
  PROK2; prokineticin 2 (GeneID 60675)
  PROKR1; prokineticin receptor 1 (GeneID 10887)
  PROKR2; prokineticin receptor 2 (GeneID 128674)
  GNAI1; G protein subunit alpha i1 (GeneID 2770)
  GNAI2; G protein subunit alpha i2 (GeneID 2771)
  GNAI3; G protein subunit alpha i3 (GeneID 2773)
  MAPK1; mitogen-activated protein kinase 1 (GeneID 5594)
  MAPK3; mitogen-activated protein kinase 3 (GeneID 5595)

Network maps
  Hormone/cytokine signaling (nt06325)

References
  Ngan ES and Tam PK. Prokineticin-signaling pathway. Int J Biochem Cell Biol 40:1679-84 (2008) doi:10.1016/j.biocel.2008.03.010
  Lin DC et al. Identification and molecular characterization of two closely related G protein-coupled receptors activated by prokineticins/endocrine gland vascular endothelial growth factor. J Biol Chem 277:19276-80 (2002) doi:10.1074/jbc.M202139200
  Zhou QY. The prokineticins: a novel pair of regulatory peptides. Mol Interv 6:330-8 (2006) doi:10.1124/mi.6.6.6
  Chen J et al. Identification and pharmacological characterization of prokineticin 2 beta as a selective ligand for prokineticin receptor 1. Mol Pharmacol 67:2070-6 (2005) doi:10.1124/mol.105.011619
